Dibenzofuran degradation: steps and enzymes across species

Class: Xenobiotic degradation. Curated in 1 organisms.

Sub-pathway: 2-hydroxy-2,4-pentadienoate and salicylate from dibenzofuran
Step 2 of 3:
- 2,2',3-trihydroxybiphenyl dioxygenase (EC 1.13.11.-), 1 protein
